Ifnar2 (MGI:MGI:1098243)
Organism: Mus musculus
Type: Gene Ontology causal activity model

Annotated activities:
- Ifnar2 acts causally upstream of or within cell population proliferation (acts on population of thymocyte) [direct assay: PMID 11154225]
- Ifnar2 acts causally upstream of or within regulation of transcription by RNA polymerase II [direct assay: PMID 11154225]
- Ifnar2 has type I interferon receptor activity [direct assay: PMID 9295335]
Other statements:
- Ifnar2 (located in extracellular region) [direct assay: PMID 11154225]
- Ifnar2 (located in membrane) [author statement supported by traceable reference: PMID 9295335]